TRPM4: pathway-derived functional interactions
Reactome functional interaction network. Organism: Homo sapiens.

- TRPM4 is acted on by [expression control] BCL11A.